A mathematical model


Rules and equations
- d(volumeCa_i)/dt = Jipt + Jryr + Jer - Jserca + Jin - Jpm
- d(volumeCa_er)/dt = -(Jipt + Jryr + Jer - Jserca)
- d(volume_iIP3)/dt = (J_ip3P - J_ip3D) * volume_i
- d(PIP2)/dt = J_ip3R * IPX - J_ip3P / PIP2_Total_PIP2
- d(ATP_e)/dt = (-V_ATP) * ATP_e / (K_ATP + ATP_e)
- d(O)/dt = k1 * IP3 * S - (k1_ * O + k2 * O)
- d(I1)/dt = k2 * O - (k3 + k4) * I1
- d(I2)/dt = k4 * I1 - k5 * I2
- volume_i = volume_i0
- volume_er = volume_i / gamma
- Ca_i = volumeCa_i / volume_i
- Ca_er = volumeCa_er / volume_er
- IP3 = volume_iIP3 / volume_i
- IPX = 1 - IP3 / PIP2_Total_IPX - PIP2
- J_ip3R = J_ip3R0
- V_mech = {V_mech0 if time > 10 and time < 25 and MechanicalStimulation > 0; otherwise 0}
- V_IP3 = C_1 * ATP_e / (C_2 + ATP_e) + C_3 * ATP_e^2 / (C_4^2 + ATP_e^2)
- J_ip3P = V_IP3 * PIP2
- F_Ca = Ca_i / (K_rc + Ca_i)
- J_ip3D = (Beta_1 + Beta_2 * F_Ca^2) * IP3 / (K_IP3 + IP3)
- Pipt = O^4
- Jipt = Jipt0 * volume_i0 * Pipt * (Ca_er - Ca_i)
- W_inf = (1 + (Ka / Ca_i)^4 + (Ca_i / Kb)^3) / (1 + 1 / Kc + (Ca_i / Kb)^3 + (Ka / Ca_i)^4)
- Pryr = W_inf * (1 + (Ka / Ca_i)^4 + (Ca_i / Kb)^3) / (1 + 1 / Kc + (Ca_i / Kb)^3 + (Ka / Ca_i)^4)
- Jryr = Jryr0 * volume_i0 * (Ca_er - Ca_i)
- Jer = Jer0 * volume_i0 * (Ca_er - Ca_i)
- Jserca = volume_i0 * Vserca * Ca_i^2 / (Kserca^2 + Ca_i^2) * 1 / Ca_er
- V_Ca = R * T / (z_Ca * F) * ln(Ca_ext / Ca_i)
- Iin_1 = volume_i0 * P_pm_1 * (V_Ca - Vm)
- Iin_2 = volume_i0 * P_pm_2 * V_mech * (V_Ca - Vm)
- Jin_1 = Iin_1 / (z_Ca * F)
- Jin_2 = Iin_2 / (z_Ca * F)
- Jin = Jin_1 + Jin_2
- Jpm = Vpm * volume_i0 * Ca_i^2 / (Kpm^2 + Ca_i^2)
- S = 1 - (O + I1 + I2)
- k1 = alpha_1 * Ca_i^3 / (beta_1^3 + Ca_i^3)
- k4 = alpha_4 * IP3 / (beta_4 + IP3)

Parameters
volume_i0 = 1450; gamma = 4.9; volumeCa_i = 75.8336; volumeCa_er = 1199.74; volume_iIP3 = -3.28287e-93; PIP2 = 1; PIP2_Total_PIP2 (PIP2_Total) = 5; PIP2_Total_IPX (PIP2_Total) = 25; J_ip3R0 = 10; ATP_e = 0; MechanicalStimulation = 0; V_mech0 = 1
C_1 = 2.6; C_2 = 0.02; C_3 = 2.3; C_4 = 10; V_ATP = 0.001; K_ATP = 0.0001; Beta_1 = 0; Beta_2 = 36; K_rc = 0.3; K_IP3 = 0.01; Jipt0 = 28; Ka = 0.372242
Kb = 0.636005; Kc = 0.0571428; Jryr0 = 0; Jer0 = 0.0035; Vserca = 0.09; Kserca = 0.04; Vm = -39; R = 8314; T = 310; F = 96485; z_Ca = 2; Ca_ext = 1300
P_pm_1 = 0.6; P_pm_2 = 28; Vpm = 0.072; Kpm = 0.6; O = -2.42014e-89; I1 = 2.24343e-81; I2 = 1.01277e-40; k1_ = 0.88; k2 = 0.5; k3 = 0.5; k5 = 0.02; alpha_1 = 40
beta_1 = 0.8; alpha_4 = 0.06; beta_4 = 0.01

This is Warren2009_CalciumWavePropagation (BioModels MODEL1006230018).

Publication: PMID 19700517

This a model from the article:
Mathematical modelling of calcium wave propagation in mammalian airway epithelium: evidence for regenerative ATP release.
Warren NJ, Tawhai MH, Crampin EJ. Exp Physiol 2010 Jan;95(1):232-49 19700517 ,
Abstract:
Airway epithelium has been shown to exhibit intracellular calcium waves after mechanical stimulation. Two classes of mechanism have been proposed to explain calcium wave propagation: diffusion through gap junctions of the intracellular messenger inositol 1,4,5-trisphosphate (IP3), and diffusion of paracrine extracellular messengers such as ATP. We have used single cell recordings of airway epithelium to parameterize a model of an airway epithelial cell. This was then incorporated into a spatial model of a cell culture where both mechanisms for calcium wave propagation are possible. It is shown that a decreasing return on the radius of Ca2+ wave propagation is achieved as the amount of ATP released from the stimulated cell increases. It is therefore shown that for a Ca2+ wave to propagate large distances, a significant fraction of the intracellular ATP pool would be required to be released. Further to this, the radial distribution of maximal calcium response from the stimulated cell does not produce the same flat profile of maximal calcium response seen in experiential studies. This suggests that an additional mechanism is important in Ca2+ wave propagation, such as regenerative release of ATP from cells downstream of the stimulated cell.
This model was taken from the CellML repository and automatically converted to SBML.
The original model was: Warren NJ, Tawhai MH, Crampin EJ. (2009) - version=1.0
The original CellML model was created by:
Nic Warren
The University of Auckland